Pathway figure: Complement system: a brief summary
Paper: Application of C5 inhibitors in glomerular diseases in 2021. Alexis Werion, et al. Kidney Res Clin Pract. 2022 Jul;41(4):412-421. PMC9346396, F1

Caption: The complement system can be activated through three pathways: the classical pathway, the mannose-binding lectin pathway, and the alternative pathway. The classical pathway is activated following recognition of immune complexes, and the lectin pathway is activated mainly by microbial surfaces, whereas the alternative pathway is spontaneously activated by the phenomenon of “tick-over.” The alternative pathway amplifies the response of the first two pathways. These pathways lead to the formation of a C3 convertase, which cleaves C3 into C3a and C3b. C3b is then incorporated to form a C5 convertase, which cleaves C5 into C5a and C5b. C3a and C5a are proinflammatory molecules. C5b, together with C6, C7, C8, and C9, leads to the formation of the membrane attack complex (MAC), which results in cells lysis.
